Target: ARMCX3
Organism: Homo sapiens
Identifier: Q9UH62
Protein name: Armadillo repeat-containing X-linked protein 3

Regulation collected from pathway and interaction resources:
- ESR1 (Estrogen receptor) regulates transcription of ARMCX3 [HTRIdb; PMID 18414489]
- Binding partners, no direction known: CLTC [HPRD, SPIKE; PMID 16169070]; IMMT [HPRD, SPIKE; PMID 16169070, 16713569]; MAF1 [HINT, IntAct; PMID 33961781, 19060904]

Intercellular roles and location: intracellular, transmembrane, transmembrane predicted